# argR regulon

Organism: Bacillus subtilis 168
Source: CoryneRegNet 7

Targets (3):
Operon starting at BSU_11190
  - argC (BSU_11190), N-acetylglutamate gamma-semialdehyde dehydrogenase: site AATGAATAAAAATATTAA and AATTAATTTTTATTCAT and ATGCATACTTTATTCATC, experimental (DBTBS), PMID 1312212, 3106155
Operon starting at BSU_37780
  - rocA (BSU_37780), delta-1-pyrroline-5 carboxylate dehydrogenase: site CTTGCATTTTTATTCATAT, experimental (DBTBS), PMID 7565595
Operon starting at BSU_40340
  - rocD (BSU_40340), ornithine aminotransferase: site CTTGCATTTATATAAAGGG, experimental (DBTBS), PMID 9383188

Regulator gene: BSU_24250, transcriptional regulator (AhrC(ArgR)-arginine)
